# EIF2S3
Type: protein
Organism: Homo sapiens
Identifier: P41091
Protein name: Eukaryotic translation initiation factor 2 subunit 3

Curated causal relations that act on it:
EIF2B1 (Translation initiation factor eIF2B subunit alpha) up-regulates the activity of EIF2S3 as a guanine nucleotide exchange factor.
  Evidence (PMID 15054402; Homo sapiens): EIF2B converts the protein synthesis initiation factor 2 (eIF2) from an inactive GDP-bound form to an active eIF2-GTP complex owing to its guanine nucleotide exchange factor (GEF) activity.

EIF2B2 (Translation initiation factor eIF2B subunit beta) up-regulates the activity of EIF2S3 as a guanine nucleotide exchange factor.
  Evidence (PMID 15054402; Homo sapiens): EIF2B converts the protein synthesis initiation factor 2 (eIF2) from an inactive GDP-bound form to an active eIF2-GTP complex owing to its guanine nucleotide exchange factor (GEF) activity.

EIF2B3 (Translation initiation factor eIF2B subunit gamma) up-regulates the activity of EIF2S3 as a guanine nucleotide exchange factor.
  Evidence (PMID 15054402; Homo sapiens): EIF2B converts the protein synthesis initiation factor 2 (eIF2) from an inactive GDP-bound form to an active eIF2-GTP complex owing to its guanine nucleotide exchange factor (GEF) activity.

EIF2B4 (Translation initiation factor eIF2B subunit delta) up-regulates the activity of EIF2S3 as a guanine nucleotide exchange factor.
  Evidence (PMID 15054402; Homo sapiens): EIF2B converts the protein synthesis initiation factor 2 (eIF2) from an inactive GDP-bound form to an active eIF2-GTP complex owing to its guanine nucleotide exchange factor (GEF) activity.

EIF2B5 (Translation initiation factor eIF2B subunit epsilon) up-regulates the activity of EIF2S3 as a guanine nucleotide exchange factor.
  Evidence (PMID 15054402; Homo sapiens): EIF2B converts the protein synthesis initiation factor 2 (eIF2) from an inactive GDP-bound form to an active eIF2-GTP complex owing to its guanine nucleotide exchange factor (GEF) activity.